RHEA:29995: ABC-type putrescine transporter

Enzyme classification: EC 7.6.2.16, ABC-type putrescine transporter
Equation: putrescine(out) + ATP + H2O = putrescine(in) + ADP + phosphate + H(+)
Left side:
- putrescine [1,4-butanediammonium] (outside): CHEBI:326268; formula C4H14N2, charge 2; SMILES [NH3+]CCCC[NH3+]
- ATP [ATP(4−)]: CHEBI:30616; formula C10H12N5O13P3, charge -4; SMILES Nc1ncnc2c1ncn2[C@@H]1O[C@H](COP(=O)([O-])OP(=O)([O-])OP(=O)([O-])[O-])[C@@H](O)[C@H]1O
- H2O [water]: CHEBI:15377; formula H2O, charge 0; SMILES O
Right side:
- putrescine [1,4-butanediammonium] (inside): CHEBI:326268; formula C4H14N2, charge 2; SMILES [NH3+]CCCC[NH3+]
- ADP [ADP(3−)]: CHEBI:456216; formula C10H12N5O10P2, charge -3; SMILES Nc1ncnc2c1ncn2[C@@H]1O[C@H](COP(=O)([O-])OP(=O)([O-])[O-])[C@@H](O)[C@H]1O
- phosphate [hydrogenphosphate]: CHEBI:43474; formula HO4P, charge -2; SMILES O=P([O-])([O-])O
- H(+) [hydron]: CHEBI:15378; formula H, charge 1; SMILES [H+]
Reaction SMILES (left to right): [NH3+]CCCC[NH3+].NC1=NC=NC2=C1N=CN2[C@@H]1O[C@H](COP(=O)([O-])OP(=O)([O-])OP(=O)([O-])[O-])[C@@H](O)[C@H]1O.[H]O[H]>>[NH3+]CCCC[NH3+].NC1=NC=NC2=C1N=CN2[C@@H]1O[C@H](COP(=O)([O-])OP(=O)([O-])[O-])[C@@H](O)[C@H]1O.O=P([O-])([O-])O.[H+]
Status: approved, transport across a membrane, chemically balanced.
Gene Ontology function: GO:0015594 ABC-type putrescine transporter activity
Cross-references: EcoCyc ABC-25-RXN; MetaCyc ABC-25-RXN

Enzymes curated in Swiss-Prot (7 proteins, 5 organisms):
- Escherichia coli (strain K12): potG, Putrescine transport ATP-binding protein PotG (P31134; experimental; PMID:23719730)
- Homo sapiens (Human): ATP13A4, Probable cation-transporting ATPase 13A4 (Q4VNC1; curator inference; PMID:37371498); ATP13A3, Polyamine-transporting ATPase 13A3 (Q9H7F0; physiological direction left-to-right; experimental; PMID:33310703)
- Gallus gallus (Chicken): ATP13A4, Probable cation-transporting ATPase 13A4 (Q5ZKB7; by similarity)
- Macaca fascicularis (Crab-eating macaque) (Cynomolgus monkey): ATP13A3, Polyamine-transporting ATPase 13A3 (Q95JN5; physiological direction left-to-right; by similarity)
- Mus musculus (Mouse): Atp13a3, Polyamine-transporting ATPase 13A3 (Q5XF89; physiological direction left-to-right; by similarity); Atp13a4, Probable cation-transporting ATPase 13A4 (Q5XF90; by similarity)

Literature: PMID:23719730, PMID:8416922
